EC 2.3.1.97: glycylpeptide N-tetradecanoyltransferase (BRENDA) (part 3 of 8)

Protein in Saccharomyces cerevisiae: studied in [Towler 1988a, Towler 1987a, Heuckeroth 1988a, Wagner 1991, Boutin 1991, Kishore 1991, Duronio 1991, Heuckeroth 1990, Heuckeroth 1988b, Towler 1987b, Towler 1988b, Takamune 2002, Boisson 2003, Selvakumar 2005, Bowyer 2008]; gene nmt1 [Wiegand 1992, Rudnick 1993, Rudnick 1991, Gordon 1991, Rudnick 1990, Zhang 1996, Farazi 2001a]; recombinant Nmt1p from Escherichia coli [Lu 1994]; NMT1 (P14743) [Farazi 2000, Farazi 2001b, Selvakumar 2007b]
Reaction and mechanism in Saccharomyces cerevisiae: tetradecanoyl-CoA + an N-terminal-glycyl-[protein] = CoA + an N-terminal-N-tetradecanoylglycyl-[protein] (mechanism) [Towler 1988a, Rudnick 1991, Rudnick 1990]; tetradecanoyl-CoA + an N-terminal-glycyl-[protein] = CoA + an N-terminal-N-tetradecanoylglycyl-[protein] (requires alanine at position 5 of substrate peptides) [Towler 1987a]; tetradecanoyl-CoA + an N-terminal-glycyl-[protein] = CoA + an N-terminal-N-tetradecanoylglycyl-[protein] (ordered mechanism) [Rudnick 1993]; tetradecanoyl-CoA + an N-terminal-glycyl-[protein] = CoA + an N-terminal-N-tetradecanoylglycyl-[protein] (peptide binding site) [Rudnick 1993, Lu 1994, Zhang 1996, Farazi 2001b]; tetradecanoyl-CoA + an N-terminal-glycyl-[protein] = CoA + an N-terminal-N-tetradecanoylglycyl-[protein] (interactions between enzyme and acyl-CoA and peptide substrates, formation of a high affinity reaction intermediate) [Rudnick 1990]; tetradecanoyl-CoA + an N-terminal-glycyl-[protein] = CoA + an N-terminal-N-tetradecanoylglycyl-[protein] (cooperativity between acyl-CoA and peptide binding sites) [Heuckeroth 1990]; tetradecanoyl-CoA + an N-terminal-glycyl-[protein] = CoA + an N-terminal-N-tetradecanoylglycyl-[protein] (ordered bi bi mechanism) [Lu 1994, Zhang 1996, Farazi 2000, Farazi 2001a]; tetradecanoyl-CoA + an N-terminal-glycyl-[protein] = CoA + an N-terminal-N-tetradecanoylglycyl-[protein] (myristoyl-CoA binding site) [Zhang 1996, Farazi 2001b]; tetradecanoyl-CoA + an N-terminal-glycyl-[protein] = CoA + an N-terminal-N-tetradecanoylglycyl-[protein] (kinetic analysis) [Farazi 2000, Farazi 2001a]; tetradecanoyl-CoA + an N-terminal-glycyl-[protein] = CoA + an N-terminal-N-tetradecanoylglycyl-[protein] (active site) [Farazi 2000]; tetradecanoyl-CoA + an N-terminal-glycyl-[protein] = CoA + an N-terminal-N-tetradecanoylglycyl-[protein] (binding of myristoyl-CoA to the enzyme occurs through at least a 2-step process, X-ray data structure analysis of a binary complex between enzyme and inhibitor S-(2-oxo)-pentadecyl-CoA and ternary with peptide substrate) [Farazi 2000, Farazi 2001a, Farazi 2001b]; tetradecanoyl-CoA + an N-terminal-glycyl-[protein] = CoA + an N-terminal-N-tetradecanoylglycyl-[protein] (detailed mechanism) [Farazi 2001b]; tetradecanoyl-CoA + an N-terminal-glycyl-[protein] = CoA + an N-terminal-N-tetradecanoylglycyl-[protein] (myristoylation by NMT proceeds via an ordered bi-bi reaction mechanism in which binding of myristoyl-CoA generates a second binding pocket for the docking of the substrate protein. The myristate group from myristoyl-CoA is then transferred to the N-terminal glycine of the bound protein in a nucleophilic addition-elimination reaction. This is followed by stepwise release, first of the free CoA and then the N-myristoylated protein) [Bowyer 2008]
Natural substrates and products in Saccharomyces cerevisiae: myristoyl-CoA + glycylpeptide -> N-myristoylglycylpeptide + CoA [Wiegand 1992, Boisson 2003]; myristoyl-CoA + protein -> ? (overview proteins) [Rudnick 1993]; myristoyl-CoA + vinculin -> ? [Wagner 1991]; myristoyl-CoA + protein -> ? (proteins involved in metabolic regulation, e.g. catalytic subunit of protein kinase A and G protein alpha subunit) [Duronio 1991]; myristoyl-CoA + glycylpeptide => N-myristoylglycylpeptide + CoA [Gordon 1991]; myristoyl-CoA + protein => ? (natural protein substrates are: catalytic subunit of cAMP-dependent protein kinase, p60src, phosphatases, e.g. calcineurin B, transmembrane signalling proteins, e.g. alpha-subunits of heterotrimeric G proteins, gag polyprotein precursors of several retroviruses, capsid proteins of some parvoviruses and picornaviruses) [Gordon 1991]; myristoyl-CoA + glycylpeptide -> N-myristoylglycylpeptide + CoA (enzyme is essential for vegetative growth) [Lu 1994, Zhang 1996]
Substrates and products in Saccharomyces cerevisiae: myristoyl-CoA + glycylpeptide -> N-myristoylglycylpeptide + CoA (substrate specificity) [Towler 1988a, Towler 1987a, Kishore 1991, Duronio 1991, Heuckeroth 1988b, Towler 1987b, Towler 1988b, Lu 1994]; myristoyl-CoA + glycylpeptide -> N-myristoylglycylpeptide + CoA (specific for uncharged amino acid at position 2 of peptide chain, no peptides with bulky hydrophobic side chains at position 2, broad spectrum of amino acids in position 3, overview) [Towler 1988a]; myristoyl-CoA + glycylpeptide -> N-myristoylglycylpeptide + CoA (specific for Gly at N-terminus) [Towler 1988a, Towler 1987a, Heuckeroth 1990, Towler 1987b, Towler 1988b, Lu 1994, Zhang 1996, Farazi 2001b]; myristoyl-CoA + glycylpeptide -> N-myristoylglycylpeptide + CoA (specific for myristoyl-CoA) [Towler 1988a, Rudnick 1993, Heuckeroth 1990]; myristoyl-CoA + glycylpeptide -> N-myristoylglycylpeptide + CoA (p60src-derived peptides) [Towler 1988a]; palmitoyl-CoA + glycylpeptide -> N-palmitoylglycylpeptide + CoA (poor substrate) [Towler 1988a]; myristoyl-CoA + Gly-Ala-Arg-Ala-Ala-Ala-Ala-Arg-Arg -> N-myristoyl-Gly-Ala-Arg-Ala-Ala-Ala-Ala-Arg-Arg + CoA [Towler 1987a]; myristoyl-CoA + Gly-Asn-Ala-Ala-Ala-Ala -> N-myristoyl-Gly-Asn-Ala-Ala-Ala-Ala + CoA [Towler 1987a]; myristoyl-CoA + Gly-Asn-Ala-Ala-Ala-Ala-Arg-Arg -> N-myristoyl-Gly-Asn-Ala-Ala-Ala-Ala-Arg-Arg + CoA [Towler 1987a, Wiegand 1992, Rudnick 1993, Boutin 1991, Kishore 1991, Duronio 1991, Rudnick 1990, Towler 1987b]; myristoyl-CoA + Gly-Asn-Ala-Pro-Ala-Ala-Arg-Arg -> N-myristoyl-Gly-Asn-Ala-Pro-Ala-Ala-Arg-Arg + CoA [Towler 1987a]; myristoyl-CoA + Gly-Asn-Phe-Ala-Ala-Ala-Arg-Arg -> N-myristoyl-Gly-Asn-Phe-Ala-Ala-Ala-Arg-Arg + CoA [Towler 1987a]; myristoyl-CoA + Gly-Ser-Ser-Lys-Ser-Lys-Pro-Lys -> N-myristoyl-Gly-Ser-Ser-Lys-Ser-Lys-Pro-Lys + CoA [Towler 1987a]; myristoyl-CoA + glycylpeptide -> N-myristoylglycylpeptide + CoA (myristoyl-peptides can compete with myristoyl-CoA for the binding site) [Towler 1987a]; myristoyl-CoA + glycylpeptide -> N-myristoylglycylpeptide + CoA (overview peptides and proteins) [Towler 1987a, Wiegand 1992, Duronio 1991, Heuckeroth 1990, Towler 1987b]; myristoyl-CoA + Gly-Asn-Ala-Ala-Ser-Ala-Arg-Arg -> N-myristoyl-Gly-Asn-Ala-Ala-Ser-Ala-Arg-Arg + CoA [Heuckeroth 1988a, Wiegand 1992, Duronio 1991]; myristoyl-CoA + glycylpeptide -> N-myristoylglycylpeptide + CoA (altered fatty acid chain length) [Heuckeroth 1988a, Heuckeroth 1988b]; myristoyl-CoA + Gly-L-Ala-L-Arg-L-Ala-L-Ser-L-Val-L-Leu-L-Ser -> N-myristoyl-Gly-L-Ala-L-Arg-L-Ala-L-Ser-L-Val-L-Leu-L-Ser + CoA [Wiegand 1992]
Substrates and products in Saccharomyces cerevisiae: myristoyl-CoA + Gly-Asn-Ala-Ala-Ser-Arg-Arg -> N-myristoyl-Gly-Asn-Ala-Ala-Ser-Arg-Arg + CoA [Rudnick 1993]; myristoyl-CoA + Gly-Leu-Tyr-Ala-Ser-Lys-Leu-Ser -> N-myristoyl-Gly-Leu-Tyr-Ala-Ser-Lys-Leu-Ser + CoA [Rudnick 1993]; myristoyl-CoA + glycylpeptide -> N-myristoylglycylpeptide + CoA [Wagner 1991, Boutin 1991, Rudnick 1991, Rudnick 1990, Farazi 2000, Farazi 2001a]; myristoyl-CoA + glycylpeptide -> N-myristoylglycylpeptide + CoA (myristoyl-CoA can be replaced by oxygen or sulfur mono-substituted analogs) [Kishore 1991, Heuckeroth 1988b]; myristoyl-CoA + glycylpeptide -> N-myristoylglycylpeptide + CoA (myristoyl-CoA can be replaced by phenyl-, furyl-, thienyl-, acylohexyl-substituted fatty acids) [Kishore 1991]; myristoyl-CoA + glycylpeptide -> N-myristoylglycylpeptide + CoA (myristoyl-CoA can be replaced by unsaturated fatty acids) [Kishore 1991, Heuckeroth 1988b]; myristoyl-CoA + glycylpeptide -> N-myristoylglycylpeptide + CoA (myristoyl-CoA can be replaced by oxygen or sulfur di-substituted analogs) [Kishore 1991, Heuckeroth 1990]; myristoyl-CoA + Gly-Asn-Ala-Ala-Ser-Tyr-Arg-Arg -> N-myristoyl-Gly-Asn-Ala-Ala-Ser-Tyr-Arg-Arg + CoA [Rudnick 1991, Heuckeroth 1988b]; 11-oxatetradecanoyl-CoA + G0alpha-hexapeptide -> N-11-oxatetradecanoyl-G0alpha-hexapeptide + CoA [Duronio 1991]; 13-oxatetradecanoyl-CoA + G0alpha-hexapeptide -> N-13-oxatetradecanoyl-G0alpha-hexapeptide + CoA [Duronio 1991]; 6-oxatetradecanoyl-CoA + G0alpha-hexapeptide -> N-6-oxatetradecanoyl-G0alpha-hexapeptide + CoA [Duronio 1991]; myristoyl-CoA + glycylpeptide => N-myristoylglycylpeptide + CoA (stereochemical requirements) [Gordon 1991]; myristoyl-CoA + glycylpeptide => N-myristoylglycylpeptide + CoA (specific for Gly at N-terminus) [Gordon 1991]; myristoyl-CoA + glycylpeptide => N-myristoylglycylpeptide + CoA (specific for myristoyl-CoA) [Gordon 1991]; myristoyl-CoA + glycylpeptide => N-myristoylglycylpeptide + CoA (p60src-derived peptides) [Gordon 1991]; dodecanoyl-CoA + Gly-Asn-Ala-Ala-Ala-Ala-Arg-Arg -> N-dodecanoyl-Gly-Asn-Ala-Ala-Ala-Ala-Arg-Arg + CoA [Rudnick 1990]; palmitoyl-CoA + Gly-Asn-Ala-Ala-Ala-Ala-Arg-Arg -> N-palmitoyl-Gly-Asn-Ala-Ala-Ala-Ala-Arg-Arg + CoA [Rudnick 1990]; palmitoyl-CoA + glycylpeptide -> N-palmitoylglycylpeptide + CoA [Rudnick 1990]; 11-phenylundecanoyl-CoA + glycylpeptide -> 11-phenylundecanoyl-glycylpeptide + CoA [Heuckeroth 1990]; myristoyl-CoA + glycylpeptide -> N-myristoylglycylpeptide + CoA (myristoyl-CoA can be replaced by CoA-derivatives of hydroxytetradecanoic acids, azidoaromatic analogues of myristic acid, omega-nitrocarboxylic acids, halogen- and haloaromatic analogues of myristic acid and, with low activity, by dicarboxylic fatty acids) [Lu 1994]
Substrates and products in Saccharomyces cerevisiae: myristoyl-CoA + glycylpeptide -> N-myristoylglycylpeptide + CoA (stereochemical requirements) [Lu 1994]; myristoyl-CoA + Pr55gag-precursor-derived octapeptide -> N-myristoylated Pr55gag-precursor-derived peptide + CoA (peptide substrate is derived from human immunodeficiency virus) [Lu 1994]; myristoyl-CoA + Gly-Ala-Ala-Pro-Ser-Lys-Ile-Val -> N-myristoyl-Gly-Ala-Ala-Pro-Ser-Lys-Ile-Val + CoA [Farazi 2001a]; myristoyl-CoA + glycylpeptide -> N-myristoylglycylpeptide + CoA (biotinylated peptides) [Takamune 2002]; tetradecanoyl-CoA + GLYASKLA -> CoA + N-tetradecanoyl-GLYASKLA (i.e. myristoyl-CoA) [Bowyer 2008]
Metals and ions in Saccharomyces cerevisiae: no requirement for divalent cations [Towler 1987a]
Activators (+) in Saccharomyces cerevisiae: EDTA (slight activation) [Towler 1987a]
Inhibitors (-) in Saccharomyces cerevisiae: overview: inhibition by glycylpeptides with varying amino acids at positions 2 to 8 [Towler 1988a]; 1,10-phenanthroline (0.1 mM, 30% inhibition) [Towler 1987a]; diethyldicarbonate [Towler 1987a]; p-hydroxymercuribenzoate [Towler 1987a]; Ala-Leu-Tyr-Ala-Ser-Lys-Leu-Ser (competitve against peptide substrate Gly-Leu-Tyr-Ala-Ser-Lys-Leu-Ser) [Rudnick 1993]; S-(2-Oxo)-pentadecyl-CoA [Rudnick 1993, Wagner 1991, Rudnick 1991, Farazi 2000, Farazi 2001b]; myristoyl-carba(dethia)-CoA [Wagner 1991]; S-(3-Oxohexadecyl)-CoA [Wagner 1991]; CoA (noncompetitive) [Rudnick 1991]; D-Ala-Leu-Ala-Ala-Ala-Ala-Arg-Arg [Towler 1987b]; D-Ala-Phe-Ala-Ala-Ala-Ala-Arg-Arg [Towler 1987b]; D-Ala-Tyr-Ala-Ala-Ala-Ala-Arg-Arg [Towler 1987b]; D-Ala-Val-Ala-Ala-Ala-Ala-Arg-Arg [Towler 1987b]; inhibitory peptides [Towler 1987b]; Octapeptide inhibitors with hydrophobic amino acid in position 2 [Towler 1987b]; S-(2-Oxo)-pentadecyl-CoA (competitive) [Zhang 1996]; SC-58272 (peptidomimetic derived from the N-terminal sequence of the substrate ADP-ribosylation factor-2, i.e. Arf2p) [Zhang 1996]; serinal bisulfite [Takamune 2002]; (1R,3S)-N-[2-[(cyclopentylcarbonyl)amino]-1,3-benzothiazol-6-yl]-3-[(naphthalen-2-ylmethyl)amino]cyclohexanecarboxamide [Bowyer 2008]; (4S,5aS,12aS)-2-carbamoyl-4-(dimethylamino)-3,10,12,12a-tetrahydroxy-6-methylidene-1,11-dioxo-1,4,4a,5,5a,6,11,12a-octahydrotetracen-5-yl acetate [Bowyer 2008]; 1-hydroxy-2-[(1-methylethyl)amino]ethyl 2,6-dihydroxybenzoate [Bowyer 2008]; 2-(diethylamino)ethyl 2-[(cyclohexylcarbonyl)amino]-1,3-benzothiazole-6-carboxylate [Bowyer 2008]; 2-([[4-(aminomethyl)cyclohexyl]carbonyl]amino)-N,N-dimethyl-1,3-benzothiazole-6-carboxamide [Bowyer 2008]; 2-[([(1R,3S)-3-[(1-benzofuran-6-ylmethyl)amino]cyclohexyl]carbonyl)amino]-N,N-dimethyl-1,3-benzothiazole-6-carboxamide [Bowyer 2008]; 2-[([(1R,3S)-3-[(1H-indol-6-ylmethyl)amino]cyclohexyl]acetyl)amino]-N,N-dimethyl-1,3-benzothiazole-6-carboxamide [Bowyer 2008]; 3,3'-[(3-carboxy-4-oxocyclohexa-2,5-dien-1-ylidene)methanediyl]bis(6-hydroxybenzoic acid) [Bowyer 2008]; 3-([3-methyl-2-[(2,3,4-trifluorophenoxy)methyl]-1-benzofuran-4-yl]oxy)-N-(pyridin-3-ylmethyl)propan-1-amine [Bowyer 2008]; 4-(4,5-dihydroxy-9-methyl-3-oxo-1,3,3a,4,9,9a-hexahydronaphtho[2,3-c]furan-1-yl)-2,5,6-trihydroxycyclohexa-2,4-diene-1-carboxamide [Bowyer 2008]; cis-4-[(naphthalen-2-ylmethyl)amino]-N-(6-pyridin-2-yl-1,3-benzothiazol-2-yl)cyclohexanecarboxamide [Bowyer 2008]; cis-N-(6-fluoro-1,3-benzothiazol-2-yl)-4-[(naphthalen-2-ylmethyl)amino]cyclohexanecarboxamide [Bowyer 2008]
Inhibitors (-) in Saccharomyces cerevisiae: cis-N-1,3-benzothiazol-2-yl-4-[(naphthalen-2-ylmethyl)amino]cyclohexanecarboxamide [Bowyer 2008]; ethyl 3-methyl-4-[3-[(pyridin-3-ylmethyl)amino]propoxy]-1-benzofuran-2-carboxylate [Bowyer 2008]; inhibitor design and development, overview [Bowyer 2008]; N-([4-[5-(2-methyl-1H-imidazol-1-yl)pentyl]phenyl]acetyl)-L-seryl-N-(2-cyclohexylethyl)-L-lysinamide [Bowyer 2008]; N-[(1R)-1-[3-(3-aminopropyl)-4-(2-cyclohexylethoxy)benzyl]-2-hydroxyethyl]-2-[4-[4-(2-methyl-1H-imidazol-1-yl)butyl]phenyl]acetamide [Bowyer 2008]; S-(2-oxo)pentadecyl-CoA [Bowyer 2008]
Ki in Saccharomyces cerevisiae: overview: Ki values for glycylpeptides with varying amino acids at positions 2 to 5 [Towler 1988a]; 0.000024 mM for S-(2-Oxo)-pentadecyl-CoA [Wagner 1991]; 0.00025 mM for S-(3-Oxohexadecyl)-CoA [Wagner 1991]; 0.0003 mM for myristoyl-carba(dethia)-CoA [Wagner 1991]; 0.001-0.0014 mM for S-(2-Oxo)-pentadecyl-CoA [Rudnick 1991]; 0.275 mM for CoA [Rudnick 1991]; 0.06 mM for D-Ala-Leu-Ala-Ala-Ala-Ala-Arg-Arg [Towler 1987b]; 0.16 mM for D-Ala-Tyr-Ala-Ala-Ala-Ala-Arg-Arg [Towler 1987b]; Ki of several mutants for S-(2-oxo)-pentadecyl-CoA at 24 and 37°C [Zhang 1996]; 0.000005 mM for S-(2-Oxo)-pentadecyl-CoA (wild-type, 37°C) [Zhang 1996]; 0.000009 mM for SC-58272 (His-tagged wild-type, 37°C) [Zhang 1996]; 0.000014 mM for SC-58272 (wild-type, 37°C) [Zhang 1996]; 0.000055 mM for SC-58272 (His-tagged mutant C217R, 37°C) [Zhang 1996]; 0.000082 mM for SC-58272 (His-tagged mutant A202T, 37°C) [Zhang 1996]
KM in Saccharomyces cerevisiae: overview: Km values for glycylpeptides with varying amino acids sequence, influence of amino acid residue type and substitutions on affinity [Towler 1988a, Heuckeroth 1988a, Duronio 1991]; 0.0004 mM for myristoyl-CoA [Towler 1988a]; 0.016 mM for Gly-Asn-Ala-Ala-Ala-Ala-Arg-Arg [Towler 1987a, Rudnick 1993]; 0.016 mM for Gly-(diaminobutyrate-gamma-NH2-4-azido-3-iodosalicylamide)-L-Ala-L-Ala-L-Ser-S-Ala-L-Arg-L-Arg [Towler 1987a]; 0.04 mM for Gly-Ser-Ser-Lys-Ser-Lys-Pro-Lys [Towler 1987a]; 0.06 mM for Gly-Asn-Ala-Ala-Ala-Ala-Arg-Arg [Towler 1987a, Duronio 1991]; 0.06 mM for Gly-Asn-Phe-Ala-Ala-Ala-Arg-Arg [Towler 1987a]; 0.3 mM for Gly-Asn-Ala-Pro-Ala-Ala-Arg-Arg [Towler 1987a]; 0.3 mM for Gly-Ala-Arg-Ala-Ala-Ala-Ala-Arg-Arg [Towler 1987a]; 1.3 mM for Gly-Asn-Ala-Ala-Ala-Ala [Towler 1987a]; 0.001 mM for Gly-Asn-Ala-Ala-Ser-Ala-Arg-Arg [Heuckeroth 1988a]; 0.00023 mM for Gly-Asn-Ala-Ala-Ser-Ala-Arg-Arg [Wiegand 1992]; 0.0044 mM for Gly-L-Ala-L-Arg-L-Ala-L-Ser-L-Val-L-Leu-L-Ser [Wiegand 1992]; 0.03 mM for Gly-Asn-Ala-Ala-Ala-Ala-Arg-Arg [Wiegand 1992]; 0.000025 mM for Gly-Asn-Ala-Ala-Ser-Arg-Arg [Rudnick 1993]; 0.00007 mM for Gly-Leu-Tyr-Ala-Ser-Lys-Leu-Ser [Rudnick 1993]; overview fatty acid analogs with various substituents [Kishore 1991, Heuckeroth 1988b]; 0.0001 mM for Gly-Asn-Ala-Ala-Ser-Ala-Arg-Arg [Duronio 1991]; 0.0006 mM for myristoyl-CoA (with Gly-Asn-Ala-Ala-Ser-Tyr-Arg-Arg) [Heuckeroth 1988b]; 0.01 mM for Gly-Asn-Ala-Ala-Ser-Tyr-Arg-Arg [Heuckeroth 1988b]; 0.0009 mM for Gly-Ala-Ala-Pro-Ser-Lys-Ile-Val [Farazi 2001a]; 0.0014 mM for myristoyl-CoA [Farazi 2001a]; 0.001 mM for myristoyl-CoA (pH 8.0, 30°C, continuous assay) [Boisson 2003]
kcat in Saccharomyces cerevisiae: 13.8 s-1 for myristoyl-CoA (chemical transformation step) [Farazi 2000]; 0.49 s-1 for myristoyl-CoA (pH 8.0, 30°C, continuous assay) [Boisson 2003]
Specific activity in Saccharomyces cerevisiae: assay method [Rudnick 1993]; 0.000146 µmol/min/mg (microsomes) [Boutin 1991]; 0.15 µmol/min/mg (purified recombinant enzyme) [Rudnick 1991, Rudnick 1990]; 0.0072 µmol/min/mg (partially purified enzyme) [Towler 1987b]; assay development, ELISA with biotinylated peptide substrates [Takamune 2002]; continuous assay for proteomic analysis [Boisson 2003]
Localisation in Saccharomyces cerevisiae: membrane (peripheral membrane protein) [Towler 1988a]; cytosol [Selvakumar 2007b]
Variants in Saccharomyces cerevisiae: temperature sensitive mutant strain nmt1-181, exchange of Gly to Asp, 10fold increased Km for myristoyl-CoA at 36°C [Wiegand 1992, Gordon 1991]; D451K (site-directed mutagenesis, no functional complementation of enzyme deficient nmt1-181 mutant at 36°C) [Gordon 1991]; D451N (site-directed mutagenesis, no functional complementation of enzyme deficient nmt1-181 mutant at 36°C) [Gordon 1991]; E167K (site-directed mutagenesis, coexpression of wild-type with Asp451, functional complementation of enzyme deficient nmt1-181 mutant at 36°C) [Gordon 1991]; E293K (site-directed mutagenesis, coexpression of wild-type with Asp451, functional complementation of enzyme deficient nmt1-181 mutant at 36°C) [Gordon 1991]; disruption or deletion of nmt1-gene causes recessive lethality [Gordon 1991]; A202T (site-directed mutagenesis, alterations of both peptide and myristoyl binding sites, 3 to 6fold increased Ki for S-(2-oxo)-pentadecyl-CoA and 6 to 9fold increased Ki for SC-58272) [Zhang 1996]; C217R (site-directed mutagenesis, 3 to 6fold increase in Ki for inhibitor SC-58272, selective alteration of the enzymes peptide binding site) [Zhang 1996]; D417V (site-directed mutagenesis, reduced activity, temperature-sensitive) [Zhang 1996]; F413S (site-directed mutagenesis, reduced activity, temperature-sensitive) [Zhang 1996]; K389I (site-directed mutagenesis, reduced activity, temperature-sensitive) [Zhang 1996]; L171S (site-directed mutagenesis, reduced activity, temperature-sensitive) [Zhang 1996]; L408S (site-directed mutagenesis, reduced activity, temperature-sensitive) [Zhang 1996]; L420S (site-directed mutagenesis, reduced activity, temperature-sensitive) [Zhang 1996]; N102T (site-directed mutagenesis, reduced activity, temperature-sensitive) [Zhang 1996]; N426I (site-directed mutagenesis, mutation of myristoyl-binding site) [Zhang 1996]; S328P (site-directed mutagenesis, highly reduced activity) [Zhang 1996]; V395D (site-directed mutagenesis, reduced activity, temperature-sensitive) [Zhang 1996]; E167Q (site-directed mutagenesis, kinetics similar to wild-type) [Farazi 2001a]; F170A/L171A (site-directed mutagenesis, increased Ki for S-(2-oxo)-pentadecyl-CoA, increased Km for peptide substrate, altered enzyme conformation which modifies myristoyl-CoA polarization during catalytic reaction) [Farazi 2001a]; C-terminal deletion mutants M454 and L455 produce a 300-400fold reduction in the chemical transformation rate, shift of the rate-limite of the process steps [Farazi 2001a]
Variants in Saccharomyces cerevisiae: N169L (site-directed mutagenesis, slightly increased Km for peptide substrate, altered kinetics) [Farazi 2001a]; N169L/T205A (site-directed mutagenesis, increased Km for peptide substrate, altered kinetics) [Farazi 2001a]; T205A (site-directed mutagenesis, altered kinetics) [Farazi 2001a]
Subunits in Saccharomyces cerevisiae: monomer (1 * 55000, SDS-PAGE) [Towler 1988a, Towler 1987a]; monomer (1 * 53000, amino acid sequence determination, SDS-PAGE) [Rudnick 1990]; x * 50000, about, SDS-PAGE [Bowyer 2008]
Molecular weight in Saccharomyces cerevisiae: 55000 Da [Towler 1988a]; 55000 Da (gel filtration) [Towler 1987a]; amino acid sequence, alignment [Wiegand 1992]; 53000 Da (amino acid sequence determination) [Rudnick 1990]; 50000 Da (x * 50000, about, SDS-PAGE) [Bowyer 2008]
pH optimum in Saccharomyces cerevisiae: 7.5-8 [Towler 1987a]; 7.4 (assay at) [Wagner 1991]; pI of recombinant enzyme: 8.15 [Rudnick 1990]; 7.7 (assay at) [Farazi 2001a]
pH range in Saccharomyces cerevisiae: 7-9 (about half-maximal activity above pH 9.0 and below pH 7.0, inactive at pH 6.0) [Towler 1987a]
Temperature optimum in Saccharomyces cerevisiae: 30 °C (assay at) [Wagner 1991]
Storage in Saccharomyces cerevisiae: -60°C, 12 mg protein/ml [Towler 1987b]
Crystal structure in Saccharomyces cerevisiae: hanging drops over a solution of 0.1 M ammonium acetate, 0.1 M sodium cacodylate, pH 6.4, 20°C, 20% polyethylene glycol 4000, protein 25 mg/ml, a few days, structure determination and analysis by X-ray diffraction of binary and ternary complexes of enzyme, peptide substrate or myristoyl-CoA and inhibitor [Farazi 2001b]
Cloning in Saccharomyces cerevisiae: expression in Escherichia coli [Rudnick 1991, Gordon 1991, Rudnick 1990, Farazi 2000, Takamune 2002]; expression in Escherichia coli JM101, coexpression of each of the 4 homologous rat alpha subunits of the signal-transducing, heterotrimeric G proteins to determine in vivo interaction of the 2 enzymes, structural analysis [Duronio 1991]; expression of mutant nmt1-181 in Escherichia coli [Gordon 1991]; expression of His-tagged wild-type and mutants in Escherichia coli [Zhang 1996]; expression of wild-type and mutants in Escherichia coli [Farazi 2001a]
Purification in Saccharomyces cerevisiae: partial [Wagner 1991, Heuckeroth 1988b, Towler 1987b]; recombinant from Escherichia coli [Rudnick 1991, Rudnick 1990, Farazi 2000, Takamune 2002]; His-tagged recombinant wild-type and mutants from Escherichia coli [Zhang 1996]; recombinant wild-type and mutants from Escherichia coli [Farazi 2001a]; native enzyme [Bowyer 2008]
Application in Saccharomyces cerevisiae: analysis (the automated assay can be used for proteomic studies to determine the myristoylation state of any protein) [Boisson 2003]
Names used in Saccharomyces cerevisiae: NMT [Towler 1988a, Towler 1987a, Heuckeroth 1988a, Wiegand 1992, Wagner 1991, Boutin 1991, Kishore 1991, Rudnick 1991, Duronio 1991, Gordon 1991, Rudnick 1990, Heuckeroth 1990, Heuckeroth 1988b, Towler 1987b, Towler 1988b, Takamune 2002, Selvakumar 2005, Selvakumar 2007b, Bowyer 2008]; Nmt1p [Rudnick 1993, Lu 1994, Zhang 1996, Farazi 2000, Farazi 2001a, Farazi 2001b]; enzyme belongs to the superfamily of GCN5-related N-acetyltransferases [Farazi 2000, Farazi 2001a]; myristoyl-CoA:protein N-myristoyltransferase [Boisson 2003, Selvakumar 2007b, Bowyer 2008]; cell division control protein 72 [Selvakumar 2007b]; glycylpeptide N-tetradecanoyltransferase [Selvakumar 2007b]; myristoyltransferase [Selvakumar 2007b]; peptide N-myristoyltransferase [Selvakumar 2007b]; N-myristoyltransferase [Bowyer 2008]

Protein in Candida albicans: single copy gene nmt1; strain ATCC 32354 [Wiegand 1992]; studied in [Sogabe 2002, Heal 2008, Bowyer 2008]; NMT1 (P30418) [Ebara 2005, Yamazaki 2005, Deokar 2009, Junqueira 2019]
Reaction and mechanism in Candida albicans: tetradecanoyl-CoA + an N-terminal-glycyl-[protein] = CoA + an N-terminal-N-tetradecanoylglycyl-[protein] (myristoylation by NMT proceeds via an ordered bi-bi reaction mechanism in which binding of myristoyl-CoA generates a second binding pocket for the docking of the substrate protein. The myristate group from myristoyl-CoA is then transferred to the N-terminal glycine of the bound protein in a nucleophilic addition-elimination reaction. This is followed by stepwise release, first of the free CoA and then the N-myristoylated protein) [Bowyer 2008]
Natural substrates and products in Candida albicans: myristoyl-CoA + glycylpeptide -> N-myristoylglycylpeptide + CoA [Wiegand 1992]
Substrates and products in Candida albicans: myristoyl-CoA + Gly-Ala-Arg-Ala-Ser-Val-Leu-Ser -> N-myristoyl-Gly-Ala-Arg-Ala-Ser-Val-Leu-Ser + CoA [Wiegand 1992]; myristoyl-CoA + Gly-Asn-Ala-Ala-Ala-Ala-Arg-Arg -> N-myristoyl-Gly-Asn-Ala-Ala-Ala-Ala-Arg-Arg + CoA [Wiegand 1992]; myristoyl-CoA + Gly-Asn-Ala-Ala-Ser-Ala-Arg-Arg -> N-myristoyl-Gly-Asn-Ala-Ala-Ser-Ala-Arg-Arg + CoA [Wiegand 1992]; myristoyl-CoA + glycylpeptide -> N-myristoylglycylpeptide + CoA (overview peptides and proteins) [Wiegand 1992]; palmitoyl-CoA + glycylpeptide -> N-palmitoylglycylpeptide + CoA (no activity) [Wiegand 1992]; myristoyl-CoA + glycylpeptide -> N-myristoylglycylpeptide + CoA [Sogabe 2002]; myristoyl-CoA + GLTISKLFRR-NH2 -> ? [Ebara 2005]; myristoyl-CoA + GLTISKLFRR -> ? [Yamazaki 2005]; tetradecanoyl-CoA + Plasmodium falciparum ADP ribosylation factor 1 peptide => CoA + N-myristoylated Plasmodium falciparum ADP ribosylation factor 1 peptide (model substrate, N-myristoylation of a glycine residue) [Heal 2008]; tetradecanoyl-CoA + GLYASKLA -> CoA + N-tetradecanoyl-GLYASKLA (i.e. myristoyl-CoA) [Bowyer 2008]
Inhibitors (-) in Candida albicans: benzyl-{3-[2-(2-ethoxymethyl-benzofuran-5-ylmethoxymethyl)-3-methyl-benzofuran-4-yloxy]-propyl}-amine [Sogabe 2002]; ethyl 4-[2-hydroxy-3-(isopropylamino)propoxy]-3-methyl-1-benzofuran-2-carboxylate [Sogabe 2002]; inhibition mechanism; inhibitor binding site [Sogabe 2002]; SC-58272 [Sogabe 2002]; {3-[2-(1H-imidazol-2-yl)-3-methyl-benzofuran-4-yloxy]-propyl}-pyridin-3-ylmethyl-amine [Sogabe 2002]; {3-[2-(2,3-difluoro-phenoxymethyl)-3-methyl-benzofuran-4-yloxy]-propyl}-pyridin-3-ylmethyl-amine [Sogabe 2002]; {3-[2-(2-ethoxymethyl-benzofuran-5-yloxymethyl)-3-methyl-benzofuran-4-yloxy]-propyl}-pyridin-3-ylmethyl-amine [Sogabe 2002]; (1R,3S)-N-{2-[(cyclopeanthylcarbonyl)amino]-benzothiazol-6-yl}-3-[(2-naphthylmethyl) amino] cyclohexanecarboxamide (competitive with the substrate peptide and non-competitive with myristoyl-CoA. IC50: 0.49 nM) [Ebara 2005]; (1R,3S)-N-[2-[(cyclopentylcarbonyl)amino]-1,3-benzothiazol-6-yl]-3-[(naphthalen-2-ylmethyl)amino]cyclohexanecarboxamide (IC50: 0.00000049 mM) [Yamazaki 2005]; (1R,3S)-N-[2-[(cyclopentylcarbonyl)amino]-1,3-benzothiazol-6-yl]-3-[(naphthalen-2-ylmethyl)amino]cyclopentanecarboxamide (IC50: 0.000015 mM) [Yamazaki 2005]; (1S,3R)-N-[2-[(cyclopentylcarbonyl)amino]-1,3-benzothiazol-6-yl]-3-[(naphthalen-2-ylmethyl)amino]cyclohexanecarboxamide (IC50: above 0.00001 mM) [Yamazaki 2005]; (1S,3R)-N-[2-[(cyclopentylcarbonyl)amino]-1,3-benzothiazol-6-yl]-3-[(naphthalen-2-ylmethyl)amino]cyclopentanecarboxamide (IC50: 0.000011mM) [Yamazaki 2005]; 2-(acetylamino)-N-[2-[(naphthalen-2-ylmethyl)amino]ethyl]-1,3-benzothiazole-6-carboxamide (IC50: above 0.01 mM) [Yamazaki 2005]; 2-(benzylamino)-N-[2-[(naphthalen-2-ylmethyl)amino]ethyl]-1,3-benzothiazole-6-carboxamide (IC50: above 0.01 mM) [Yamazaki 2005]; 2-amino-N-[2-[(naphthalen-2-ylmethyl)amino]ethyl]-1,3-benzothiazole-6-carboxamide (IC50: above 0.01 mM) [Yamazaki 2005]; 2-[(2-methylpropanoyl)amino]-N-[2-[(naphthalen-2-ylmethyl)amino]ethyl]-1,3-benzothiazole-6-carboxamide (IC50: 0.000046 mM) [Yamazaki 2005]; 2-[(cyclobutylcarbonyl)amino]-N-[2-[(naphthalen-2-ylmethyl)amino]ethyl]-1,3-benzothiazole-6-carboxamide (IC50: 0.000028 mM) [Yamazaki 2005]; 2-[(cyclohexanecarbonyl)amino]-N-[(2-naphthylmethyl)amino]ethyl-benzothiazole-6-carboxamide (IC50: 0.0000344 mM) [Yamazaki 2005]; 2-[(cyclohexylcarbonyl)amino]-1-methyl-N-[2-[(naphthalen-2-ylmethyl)amino]ethyl]-1H-benzimidazole-5-carboxamide (IC50: above 0.1 mM) [Yamazaki 2005]; 2-[(cyclohexylcarbonyl)amino]-1-methyl-N-[2-[(naphthalen-2-ylmethyl)amino]ethyl]-1H-benzimidazole-6-carboxamide (IC50: above 0.1 mM) [Yamazaki 2005]

References:
[Towler 1988a] Towler, D.A.; Gordon, J.I.; Adams, S.P.; Glaser, L. The biology and enzymology of eukaryotic protein acylation (1988), Annu. Rev. Biochem., 57, 69-99.
[Towler 1987a] Towler, D.E.; Adams, S.P.; Eubanks, S.R.; Towery, D.S.; Jackson-Machelski, E.; Glaser, L.; Gordon, J.I. Purification and characterization of yeast myristoyl CoA:protein N-myristoyltransferase [published erratum appears in Proc Natl Acad Sci U S A 1987 Nov;84(21):7523] (1987), Proc. Natl. Acad. Sci. USA, 84, 2708-2712.
[Heuckeroth 1988a] Heuckeroth, R.O.; Towler, D.A.; Adams, S.P.; Glaser, L.; Gordon, J.I. 11-(Ethylthio)undecanoic acid. A myristic acid analogue of altered hydrophobicity which is functional for peptide N-myristoylation with wheat germ and yeast acyltransferase (1988), J. Biol. Chem., 263, 2127-2133.
[Wiegand 1992] Wiegand, R.C.; Carr, C.; Minnerly, J.C.; Pauley, A.M.; Carron, C.P.; Langner, C.A.; Duronio, R.J.; Gordon, J.I. The Candida albicans myristoyl-CoA:protein N-myristoyltransferase gene. Isolation and expression in Saccharomyces cerevisiae and Escherichia coli (1992), J. Biol. Chem., 267, 8591-8598.
[Rudnick 1993] Rudnick, D.A.; Rocque, W.J.; McWherter, C.A.; Toth, M.V.; Jackson-Machelski, E.; Gordon, J.I. Use of photoactivatable peptide substrates of Saccharomyces cerevisiae myristoyl-CoA:protein N-myristoyltransferase (Nmt1p) to characterize a myristoyl-CoA-Nmt1p-peptide ternary complex and to provide evidence for an ordered reaction mechanism (1993), Proc. Natl. Acad. Sci. USA, 90, 1087-1091.
[Wagner 1991] Wagner, A.P.; Retey, J. Synthesis of myristoyl-carba(dethia)-coenzyme A and S-(3-oxohexadecyl)-coenzyme A, two potent inhibitors of myristoyl-CoA: protein N-myristoyltransferase (1991), Eur. J. Biochem., 195, 699-705.
[Boutin 1991] Boutin, J.A.; Clarenc, J.P.; Ferry, G.; Ernould, A.P.; Remond, G.; Vincent, M.; Atassi, G. N-myristoyl-transferase activity in cancer cells. Solubilization, specificity and enzymatic inhibition of a N-myristoyl transferase from L1210 microsomes (1991), Eur. J. Biochem., 201, 257-263.
[Kishore 1991] Kishore, N.S.; Lu, T.; Knoll, L.J.; Katoh, A.; Rudnick, D.A.; Mehta, P.P.; Devadas, B.; Huhn, M.; Atwood, J.L.; Adams, S.P.; Gokel, G.W.; Gordon, J.I. The substrate specificity of Saccharomyces cerevisiae myristoyl-CoA:protein N-myristoyltransferase. Analysis of myristic acid analogs containing oxygen, sulfur, double bonds, triple bonds, and/or an aromatic residue (1991), J. Biol. Chem., 266, 8835-8855.
[Rudnick 1991] Rudnick, D.A.; McWherter, C.A.; Rocaque, W.J.; Lennon, P.J.; Getman, D.P.; Gordon, J.I. Kinetic and structural evidence for a sequential ordered Bi Bi mechanism of catalysis by Saccharomyces cerevisiae myristoyl-CoA:protein N-myristoyltransferase (1991), J. Biol. Chem., 266, 9732-9739.
[Duronio 1991] Duronio, R.J.; Rudnick, D.A.; Adams, S.P.; Towler, D.A.; Gordon, J.I. Analyzing the substrate specificity of Saccharomyces cerevisiae myristoyl-CoA:protein N-myristoyltransferase by co-expressing it with mammalian G protein alpha subunits in Escherichia coli (1991), J. Biol. Chem., 266, 10498-10504.
[Gordon 1991] Gordon, J.I.; Duronio, R.J.; Rudnick, D.A.; Adams, S.P.; Gokel, G.W. Protein N-myristoylation (1991), J. Biol. Chem., 266, 8647-8650.
[Rudnick 1990] Rudnick, D.A.; McWherter, C.A.; Adams, S.A.; Ropson, I.J.; Duronio, R.J.; Gordon, J.I. Structural and functional studies of Saccharomyces cerevisiae myristoyl-CoA:protein N-myristoyltransferase produced in Escherichia coli. Evidence for an acyl-enzyme intermediate (1990), J. Biol. Chem., 265, 13370-13378.
[Heuckeroth 1990] Heuckeroth, R.O.; Jackson-Machelski, E.; Adams, S.P.; Kishore, N.S.; Huhn, M.; Katoh, A.; Lu, T.; Gokel, G.W.; Gordon, J.I. Novel fatty acyl substrates for myristoyl-CoA:protein N-myristoyl-transferase (1990), J. Lipid Res., 31, 1121-1129.
[Heuckeroth 1988b] Heuckeroth, R.O.; Glaser, L.; Gordon, J.I. Heteroatom-substituted fatty acid analogs as substrates for N-myristoyltransferase: an approach for studying both the enzymology and function of protein acylation (1988), Proc. Natl. Acad. Sci. USA, 85, 8795-8799.
[Towler 1987b] Towler, D.A.; Eubanks, S.R.; Towery, D.S.; Adams, S.P.; Glaser, L. Amino-terminal processing of proteins by N-myristoylation. Substrate specificity of N-myristoyl transferase (1987), J. Biol. Chem., 262, 1030-1036.
[Towler 1988b] Towler, D.A.; Adams, S.P.; Eubanks, S.R.; Towery, D.S.; Jackson-Machelski, E.; Glaser, L.; Gordon, J.I. Myristoyl CoA: protein N-myristoyltransferase activities from rat liver and yeast possess overlapping yet distinct peptide substrate specificities (1988), J. Biol. Chem., 263, 1784-1790.
[Lu 1994] Lu, T.; Li, Q.; Katoh, A.; Hernandez, J.; Duffin, K.; Jackson-Machelski, E.; Knoll, L.J.; Gokel, G.W.; Gordon, J.I. The substrate specificity of Saccharomyces cerevisiae myristoyl-CoA: protein N-myristoyltransferase. Polar probes of the enzyme's myristoyl-CoA recognition site (1994), J. Biol. Chem., 269, 5346-5357.
[Zhang 1996] Zhang, L.; Jackson-Machelski, E.; Gordon, J.I. Biochemical studies of Saccharomyces cerevisiae myristoyl-coenzyme A:protein N-myristoyltransferase mutants (1996), J. Biol. Chem., 271, 33131-33140.
[Farazi 2000] Farazi, T.A.; Manchester, J.K.; Gordon, J.I. Transient-state kinetic analysis of Saccharomyces cerevisiae myristoylCoA:protein N-myristoyltransferase reveals that a step after chemical transformation is rate limiting (2000), Biochemistry, 39, 15807-15816.
[Farazi 2001a] Farazi, T.A.; Manchester, J.K.; Waksman, G.; Gordon, J.I. Pre-steady-state kinetic studies of Saccharomyces cerevisiae myristoylCoA:protein N-myristoyltransferase mutants identify residues involved in catalysis (2001), Biochemistry, 40, 9177-9186.
[Takamune 2002] Takamune, N.; Hamada, H.; Sugawara, H.; Misumi, S.; Shoji, S. Development of an enzyme-linked immunosorbent assay for measurement of activity of myristoyl-coenzyme A:protein N-myristoyltransferase (2002), Anal. Biochem., 309, 137-142.
[Sogabe 2002] Sogabe, S.; Masubuchi, M.; Sakata, K.; Fukami, T.A.; Morikami, K.; Shiratori, Y.; Ebiike, H.; Kawasaki, K.; Aoki, Y.; Shimma, N.; D'Arcy, A.; Winkler, F.K.; Banner, D.W.; Ohtsuka, T. Crystal structures of Candida albicans N-myristoyltransferase with two distinct inhibitors (2002), Chem. Biol., 9, 1119-1128.
[Farazi 2001b] Farazi, T.A.; Waksman, G.; Gordon, J.I. Structures of Saccharomyces cerevisiae N-myristoyltransferase with bound myristoylCoA and peptide provide insights about substrate recognition and catalysis (2001), Biochemistry, 40, 6335-6343.
[Boisson 2003] Boisson, B.; Meinnel, T. A continuous assay of myristoyl-CoA:protein N-myristoyltransferase for proteomic analysis (2003), Anal. Biochem., 322, 116-123.
[Selvakumar 2005] Selvakumar, P.; Lakshmikuttyamma, A.; Charavaryamath, C.; Singh, B.; Tuchek, J.; Sharma, R.K. Expression of myristoyltransferase and its interacting proteins in epilepsy (2005), Biochem. Biophys. Res. Commun., 335, 1132-1139.
[Ebara 2005] Ebara, S.; Naito, H.; Nakazawa, K.; Ishii, F.; Nakamura, M. FTR1335 is a novel synthetic inhibitor of Candida albicans N-myristoyltransferase with fungicidal activity (2005), Biol. Pharm. Bull., 28, 591-595.
[Yamazaki 2005] Yamazaki, K.; Kaneko, Y.; Suwa, K.; Ebara, S.; Nakazawa, K.; Yasuno, K. Synthesis of potent and selective inhibitors of Candida albicans N-myristoyltransferase based on the benzothiazole structure (2005), Bioorg. Med. Chem., 13, 2509-2522.
[Selvakumar 2007b] Selvakumar, P.; Lakshmikuttyamma, A.; Shrivastav, A.; Das, S.B.; Dimmock, J.R.; Sharma, R.K. Potential role of N-myristoyltransferase in cancer (2007), Prog. Lipid Res., 46, 1-36.
[Heal 2008] Heal, W.; Wickramasinghe, S.; Bowyer, P.; Holder, A.; Smith, D.; Leatherbarrow, R.; Tate, E. Site-specific N-terminal labelling of proteins in vitro and in vivo using N-myristoyl transferase and bioorthogonal ligation chemistry (2008), Chem. Commun. (Camb. ), 8, 480-482.
[Bowyer 2008] Bowyer, P.; Tate, E.; Leatherbarrow, R.; Holder, A.; Smith, D.; Brown, K. N-myristoyltransferase: A prospective drug target for protozoan parasites (2008), ChemMedChem, 3, 402-408.
[Deokar 2009] Deokar, H.; Puranik, P.; Kulkarni, V. QSAR analysis of N-myristoyltransferase inhibitors: antifungal activity of benzofurans (2009), Med. Chem. Res., 18, 206-220.
[Junqueira 2019] Junqueira, L.; Da Costa, M.; Rando, D. N-myristoyltransferases as antileishmanial targets A piggyback approach with benzoheterocyclic analogues (2019), Braz. J. Pharm. Sci., 55, e18087 .